Iron in Porphyrias: Friend or Foe?
Iron in Porphyrias: Friend or Foe?. Elena Buzzetti, et al. Diagnostics (Basel). 2022 Feb;12(2):272. PMC8870839, F2

Summary of heme synthetic pathway, types of porphyrias and iron influences within the cell (cytosolic and mitochondrial compartments). Heme synthesis starts in mitochondria, with the condensation of succinyl-CoA with the amino acid glycine, activated by pyridoxal phosphate by ALA synthase, the rate-limiting enzyme of heme synthesis. ALA then enters the cytoplasm, where, in the presence of ALA dehydratase, porphobilinogen and water molecules are formed. Four PBG molecules are joined by PBG deaminase as hydroxymethylbilane. Linear tetrapyrrole cyclizes to form a ring known as uroporphyrinogen III with the participation of uroporphyrinogen III synthase. Through the activity of uroporphyrinogen III decarboxylase (UROD), coproporphyrinogen III is generated. In mitochondria CPG is then transformed into protoporphyrinogen, which is then further oxidized to protoporphyrins. Finally, iron is incorporated to generate heme. In each specific form of porphyria (in blue) the activity of a specific enzyme (in red) in the heme biosynthetic pathway is defective and leads to accumulation of pathway intermediates. Iron (Fe2+) is involved in ALAS2 regulation via the IRE-IRP system, in FECH activity and possibly in UROD activity. Abbreviations: ALA, 5-aminolevulinic acid; ALAS, 5-aminolevulinic acid synthase; ALA-D, 5-aminolevulinic acid dehydratase; PBG, porphobilinogen; HMB, hydroxymethylbilane; PBG-D, porphobilinogen deaminase; UroPIII, uroporphyrinogen III; UROS, uroporphyrinogen III synthase; CPPIII, coproporphyrinogen III; UROD, uroporphyrinogen III decarboxylase (UROD); CPOX, coproporphyrinogen oxidase ProtoIX, protoporphyrinogen IX, PPOX, protoporphyrinogen oxidase; PPIX, protoporphyrin IX (PPIX); FECH, ferrochelatase. XLPP, X-linked protoporphyria; ALADDP, 5-aminolevulinic acid dehydratase deficiency porphyria; AIP, acute intermittent porphyria; CEP, congenital erythropoietic porphyria; PCT, porphyria cutanea tarda; HEP, hepato-erythropoietic porphyria; HCP, hereditary coproporphyria; VP, variegate porphyria; EPP, erythropoietic protoporphyria. IRP, iron regulatory protein; Ox, oxidative stress.

Automatic matches of the figure's words to Homo sapiens gene names (unchecked): ALAS1, ALAS2, PPOX, ALAD, CPOX, UROS, UROD, AIP
